Entry reaction of the plant shikimate pathway is subjected to highly complex metabolite-mediated regulation
The entry reaction of the plant shikimate pathway is subjected to highly complex metabolite-mediated regulation. Ryo Yokoyama, et al. Plant Cell. 2021 Mar;33(3):671-696. PMC8136874, F1

The shikimate pathway and biosynthesis of AAAs in plants. The shikimate pathway leads to biosynthesis of AAAs, which are not only required for protein synthesis but also used as precursors of numerous AAA-derived natural products (green letters) in plants. The gray lines with an arrowhead or a hash indicate known feedback activation or inhibition of the post-chorismate pathways by AAAs, respectively, while double arrows denote the multiple reactions. DHS, 3- deoxy-D-arabino-heptulosonate 7-phosphate synthase; EPSPS, 5-enolpyruvylshikimate-3-phosphate synthase; AS, anthranilate synthase; CM, chorismate mutase; TyrA, arogenate dehydrogenase; ADT, arogenate dehydratase; E4P, D-erythrose 4-phosphate; PEP, phosphoenolpyruvate.
